KRT2 (keratin 2)
Signalling relations curated in SPIKE. Organism: Homo sapiens.

- Interacts with: SMAD3 [PMID 15527767]